SNAR-G1 (Homo sapiens): relations recorded in Comparative Toxicogenomics Database

SNAR-G1 is affected by Lactic Acid [PMID 30851411]; benzo[a]pyrene [PMID 27901495]; sodium arsenite [PMID 29301061]; valproic acid [PMID 29154799].